Working model of P
Pseudomonas syringae type III effector HopAF1 suppresses plant immunity by targeting methionine recycling to block ethylene induction. Erica J. Washington, et al. Proc Natl Acad Sci U S A. 2016 Jun 21;113(25):E3577-E3586. PMC4922156, Fig. S10

Working model of P. syringae HopAF1 function. Plant pathogens such as P. syringae and X. campestris deliver multiple T3E proteins into plant cells, including HopAF1 and AvrXv3, respectively. Recognition of PAMPs, such as flg22, a peptide derived from bacterial flagellin, by PRRs such as FLS2 triggers a signal cascade that results in multiple outputs, collectively termed PTI. Through perception of PAMPs, such as flg22, and activation of a MAPK cascade, PTI leads to an increase in ethylene biosynthesis. Our data suggest that HopAF1 inhibits PTI. Our data are consistent with the model that HopAF1 is targeted to the plant plasma membrane via acylation, where it inhibits the function of the Yang cycle proteins MTN1 and MTN2, which are required for the induced level of ethylene that occurs during PTI. As a result, the induced amount of ethylene that occurs during PTI may be an important output, making the Yang cycle an important component of the plant defense pathway and HopAF1 a critical T3E that prevents high ethylene accumulation during the plant defense response by targeting the Yang cycle. Furthermore, we have identified two asparagines in Arabidopsis MTN1 and MTN2 that are potential targets of HopAF1-mediated deamidation. Further research is required to determine whether HopAF1 deamidates or modifies Arabidopsis MTNs or itself.

Text mining of the figure suggests these Homo sapiens genes: CCL16
